Glucose (part 11 of 14)
Rattus norvegicus, Comparative Toxicogenomics Database, MeSH D005947

- SRT1720 inhibits the reaction [Glucose results in decreased NADH dehydrogenase (ubiquinone) activity], in PC12 Cells, Mitochondria (PMID 31639451)
- Glucose affects NAD metabolic process, in Mesangial Cells, Cells, Cultured (PMID 22561310)
- [Glucose affects NAD metabolic process] which results in decreased oxidation of NAD, in Mesangial Cells, Cells, Cultured (PMID 22561310)
- Sirolimus inhibits the reaction [Glucose affects NAD metabolic process], in Mesangial Cells, Cells, Cultured (PMID 22561310)
- Sirolimus inhibits the reaction [[Glucose affects NAD metabolic process] which results in decreased oxidation of NAD], in Mesangial Cells, Cells, Cultured (PMID 22561310)
- argan oil inhibits the reaction [Glucose results in increased NAD(P)H oxidase H2O2-forming activity], in Aorta (PMID 27161594)
- diphenyliodonium inhibits the reaction [Glucose results in increased NAD(P)H oxidase H2O2-forming activity], in Mesangial Cells, Cells, Cultured (PMID 31838053)
- dorsomorphin inhibits the reaction [Resveratrol inhibits the reaction [Glucose results in increased NAD(P)H oxidase H2O2-forming activity]], in Myocytes, Cardiac, Cells, Cultured (PMID 26054749)
- farrerol inhibits the reaction [Glucose results in increased NAD(P)H oxidase H2O2-forming activity], in Mesangial Cells, Cells, Cultured (PMID 31838053)
- Glucose results in increased NAD(P)H oxidase H2O2-forming activity, in Myocytes, Cardiac, Cells, Cultured (PMID 26054749)
- Glucose results in increased NAD(P)H oxidase H2O2-forming activity, in Mesangial Cells, Cells, Cultured (PMID 31838053)
- Glucose results in increased NAD(P)H oxidase H2O2-forming activity, in Aorta (PMID 27161594)
- NOX4 protein inhibits the reaction [diphenyliodonium inhibits the reaction [Glucose results in increased NAD(P)H oxidase H2O2-forming activity]], in Mesangial Cells, Cells, Cultured (PMID 31838053)
- NOX4 protein promotes the reaction [Glucose results in increased NAD(P)H oxidase H2O2-forming activity], in Mesangial Cells, Cells, Cultured (PMID 31838053)
- Resveratrol inhibits the reaction [Glucose results in increased NAD(P)H oxidase H2O2-forming activity], in Myocytes, Cardiac, Cells, Cultured (PMID 26054749)
- [Glucose co-treated with S 4048] inhibits the reaction [Ammonium Chloride results in increased NADP metabolic process], in Liver, Hepatocytes, Cells, Cultured (PMID 31974165)
- [Glucose co-treated with S 4048] inhibits the reaction [[Ammonium Chloride results in increased NADP metabolic process] which results in increased abundance of NADP], in Liver, Hepatocytes, Cells, Cultured (PMID 31974165)
- [Glucose co-treated with S 4048] results in increased NADP metabolic process, in Liver, Hepatocytes, Cells, Cultured (PMID 31974165)
- [[Glucose co-treated with S 4048] results in increased NADP metabolic process] which results in decreased abundance of NADP, in Liver, Hepatocytes, Cells, Cultured (PMID 31974165)
- [[Glucose co-treated with S 4048] results in increased susceptibility to Metformin] which results in increased NADP metabolic process, in Liver, Hepatocytes, Cells, Cultured (PMID 31974165)
- [[[Glucose co-treated with S 4048] results in increased susceptibility to Metformin] which results in increased NADP metabolic process] which results in increased abundance of NADP, in Liver, Hepatocytes, Cells, Cultured (PMID 31974165)
- Metformin inhibits the reaction [[Glucose co-treated with S 4048] results in increased NADP metabolic process], in Liver, Hepatocytes, Cells, Cultured (PMID 31974165)
- Metformin inhibits the reaction [[[Glucose co-treated with S 4048] results in increased NADP metabolic process] which results in decreased abundance of NADP], in Liver, Hepatocytes, Cells, Cultured (PMID 31974165)
- [[imeglimin co-treated with Glucose] results in increased NAD salvage] which results in increased abundance of NAD, in Islets of Langerhans, Cells, Cultured (PMID 33606677)
- [[Niacinamide co-treated with Glucose] results in increased NAD salvage] which results in increased abundance of NAD, in Islets of Langerhans, Cells, Cultured (PMID 33606677)
- tannic acid inhibits the reaction [[[imeglimin co-treated with Glucose] results in increased NAD salvage] which results in increased abundance of NAD], in Islets of Langerhans, Cells, Cultured (PMID 33606677)
- tannic acid inhibits the reaction [[[Niacinamide co-treated with Glucose] results in increased NAD salvage] which results in increased abundance of NAD], in Islets of Langerhans, Cells, Cultured (PMID 33606677)
- [Oxygen deficiency co-treated with Glucose deficiency] results in increased necrotic cell death, in Heart, Myoblasts (PMID 23165319)
- formononetin inhibits the reaction [Glucose results in increased negative regulation of ATP biosynthetic process], in Schwann Cells (PMID 37944786)
- Glucose results in increased negative regulation of ATP biosynthetic process, in Schwann Cells (PMID 37944786)
- [Oxygen co-treated with Glucose] results in increased negative regulation of ATP biosynthetic process, in PC12 Cells (PMID 33225685)
- protosappanin A inhibits the reaction [[Oxygen co-treated with Glucose] results in increased negative regulation of ATP biosynthetic process], in PC12 Cells (PMID 33225685)
- [Oxygen deficiency co-treated with Glucose deficiency] results in increased negative regulation of cell growth, in Myocytes, Cardiac (PMID 37606869)
- tetrahydropalmatine inhibits the reaction [[Oxygen deficiency co-treated with Glucose deficiency] results in increased negative regulation of cell growth], in Myocytes, Cardiac (PMID 37606869)
- 2-(4-morpholinyl)-8-phenyl-4H-1-benzopyran-4-one inhibits the reaction [trigonelline inhibits the reaction [[Oxygen deficiency co-treated with Glucose deficiency] results in increased negative regulation of cell population proliferation]], in Hippocampus, Neurons, Cells, Cultured (PMID 31935362)
- Antigen-Antibody Complex inhibits the reaction [[Oxygen deficiency co-treated with Glucose deficiency] results in increased negative regulation of cell population proliferation], in Myocytes, Cardiac, Cell Line (PMID 29702141)
- diosmetin inhibits the reaction [[Oxygen deficiency co-treated with Glucose deficiency] results in increased negative regulation of cell population proliferation], in PC12 Cells (PMID 35191607)
- [Galactose co-treated with Glucose deficiency] promotes the reaction [Isoxazoles results in increased negative regulation of cell population proliferation], in Muscle Fibers, Skeletal, Cell Line (PMID 28942197)
- GSK3B protein inhibits the reaction [MIR135A2 mRNA inhibits the reaction [[Oxygen deficiency co-treated with Glucose deficiency] results in increased negative regulation of cell population proliferation]], in Cerebral Cortex, Neurons, Cells, Cultured (PMID 29719095)
- KEAP1 protein inhibits the reaction [diosmetin inhibits the reaction [[Oxygen deficiency co-treated with Glucose deficiency] results in increased negative regulation of cell population proliferation]], in PC12 Cells (PMID 35191607)
- MIR135A2 mRNA inhibits the reaction [[Oxygen deficiency co-treated with Glucose deficiency] results in increased negative regulation of cell population proliferation], in Cerebral Cortex, Neurons, Cells, Cultured (PMID 29719095)
- NFE2L2 protein promotes the reaction [diosmetin inhibits the reaction [[Oxygen deficiency co-treated with Glucose deficiency] results in increased negative regulation of cell population proliferation]], in PC12 Cells (PMID 35191607)
- N-(oxo-5,6-dihydrophenanthridin-2-yl)-N,N-dimethylacetamide hydrochloride inhibits the reaction [[Oxygen deficiency co-treated with Glucose deficiency] results in increased negative regulation of cell population proliferation], in Astrocytes, Cells, Cultured (PMID 26072080)
- [Oxygen deficiency co-treated with Glucose deficiency] results in increased negative regulation of cell population proliferation, in Myocytes, Cardiac, Cell Line (PMID 29702141)
- [Oxygen deficiency co-treated with Glucose deficiency] results in increased negative regulation of cell population proliferation, in Cerebral Cortex, Neurons, Cells, Cultured (PMID 16135072, 29719095)
- [Oxygen deficiency co-treated with Glucose deficiency] results in increased negative regulation of cell population proliferation, in Astrocytes, Cells, Cultured (PMID 26072080)
- [Oxygen deficiency co-treated with Glucose deficiency] results in increased negative regulation of cell population proliferation, in Hippocampus, Neurons, Cells, Cultured (PMID 31935362)
- [Oxygen deficiency co-treated with Glucose deficiency] results in increased negative regulation of cell population proliferation, in PC12 Cells (PMID 35191607)
- Oxygen promotes the reaction [[Oxygen deficiency co-treated with Glucose deficiency] results in increased negative regulation of cell population proliferation], in Cerebral Cortex, Neurons, Cells, Cultured (PMID 16135072)
- trigonelline inhibits the reaction [[Oxygen deficiency co-treated with Glucose deficiency] results in increased negative regulation of cell population proliferation], in Hippocampus, Neurons, Cells, Cultured (PMID 31935362)
- [[Oxygen deficiency co-treated with Glucose deficiency] affects regulation of synaptic plasticity] which results in increased negative regulation of excitatory postsynaptic potential, in CA1 Region, Hippocampal (PMID 25966616)
- [Oxygen deficiency co-treated with Glucose deficiency] results in increased negative regulation of glutathione peroxidase activity, in Hippocampus, Neurons, Cells, Cultured (PMID 31935362)
- trigonelline inhibits the reaction [[Oxygen deficiency co-treated with Glucose deficiency] results in increased negative regulation of glutathione peroxidase activity], in Hippocampus, Neurons, Cells, Cultured (PMID 31935362)
- [Galactose co-treated with Glucose deficiency] results in increased negative regulation of glycolytic process, in Muscle Fibers, Skeletal, Cell Line, Mitochondria (PMID 28942197)
- Glucose results in increased negative regulation of histone H3-K9 dimethylation, in Mesangial Cells, Cells, Cultured (PMID 27652271)
- TGFB1 protein promotes the reaction [Glucose results in increased negative regulation of histone H3-K9 dimethylation], in Mesangial Cells, Cells, Cultured (PMID 27652271)
- Glucose results in increased negative regulation of histone H3-K9 trimethylation, in Mesangial Cells, Cells, Cultured (PMID 27652271)
- TGFB1 protein promotes the reaction [Glucose results in increased negative regulation of histone H3-K9 trimethylation], in Mesangial Cells, Cells, Cultured (PMID 27652271)
- bisphenol A promotes the reaction [[Palmitic Acid co-treated with Glucose] results in increased negative regulation of insulin secretion involved in cellular response to glucose stimulus], in Pancreas, Islets of Langerhans, Cell Line, Tumor (PMID 38844119)
- Glucose results in increased negative regulation of insulin secretion involved in cellular response to glucose stimulus, in Pancreas, Islets of Langerhans, Cell Line, Tumor (PMID 37619648)
- [Palmitic Acid co-treated with Glucose] results in increased negative regulation of insulin secretion involved in cellular response to glucose stimulus, in Pancreas, Islets of Langerhans, Cell Line, Tumor (PMID 38844119)
- Scopoletin inhibits the reaction [Glucose results in increased negative regulation of insulin secretion involved in cellular response to glucose stimulus], in Pancreas, Islets of Langerhans, Cell Line, Tumor (PMID 37619648)
- Glucose results in increased negative regulation of mitotic cell cycle, in Muscle, Smooth, Vascular, Cells, Cultured (PMID 24971582)
- Resveratrol inhibits the reaction [Glucose results in increased negative regulation of mitotic cell cycle], in Muscle, Smooth, Vascular, Cells, Cultured (PMID 24971582)
- 2-(4-morpholinyl)-8-phenyl-4H-1-benzopyran-4-one inhibits the reaction [trigonelline inhibits the reaction [[Oxygen deficiency co-treated with Glucose deficiency] results in increased negative regulation of phosphatidylinositol 3-kinase activity]], in Hippocampus, Neurons, Cells, Cultured (PMID 31935362)
- [Oxygen deficiency co-treated with Glucose deficiency] results in increased negative regulation of phosphatidylinositol 3-kinase activity, in Hippocampus, Neurons, Cells, Cultured (PMID 31935362)
- trigonelline inhibits the reaction [[Oxygen deficiency co-treated with Glucose deficiency] results in increased negative regulation of phosphatidylinositol 3-kinase activity], in Hippocampus, Neurons, Cells, Cultured (PMID 31935362)
- [Glucose co-treated with IGF2R protein modified form] results in increased negative regulation of protein kinase B signaling, in Myocytes, Cardiac, Cell Line (PMID 36462176)
- Antigen-Antibody Complex inhibits the reaction [[Oxygen deficiency co-treated with Glucose deficiency] results in increased negative regulation of protein localization to membrane], in Myocytes, Cardiac, Cell Line (PMID 29702141)
- Antigen-Antibody Complex inhibits the reaction [[Oxygen deficiency co-treated with Glucose deficiency] results in increased negative regulation of protein localization to membrane], in Heart Ventricles, Myocardium (PMID 29702141)
- Antigen-Antibody Complex inhibits the reaction [[[Oxygen deficiency co-treated with Glucose deficiency] results in increased negative regulation of protein localization to membrane] which affects the localization of ATP1A1 protein], in Myocytes, Cardiac, Cell Line (PMID 29702141)
- Antigen-Antibody Complex inhibits the reaction [[[Oxygen deficiency co-treated with Glucose deficiency] results in increased negative regulation of protein localization to membrane] which affects the localization of ATP1A1 protein], in Heart Ventricles, Myocardium (PMID 29702141)
- [Oxygen deficiency co-treated with Glucose deficiency] results in increased negative regulation of protein localization to membrane, in Myocytes, Cardiac, Cell Line (PMID 29702141)
- [Oxygen deficiency co-treated with Glucose deficiency] results in increased negative regulation of protein localization to membrane, in Heart Ventricles, Myocardium (PMID 29702141)
- [[Oxygen deficiency co-treated with Glucose deficiency] results in increased negative regulation of protein localization to membrane] which affects the localization of ATP1A1 protein, in Myocytes, Cardiac, Cell Line (PMID 29702141)
- [[Oxygen deficiency co-treated with Glucose deficiency] results in increased negative regulation of protein localization to membrane] which affects the localization of ATP1A1 protein, in Heart Ventricles, Myocardium (PMID 29702141)
- Antigen-Antibody Complex inhibits the reaction [[Oxygen deficiency co-treated with Glucose deficiency] results in increased negative regulation of P-type sodium:potassium-exchanging transporter activity], in Myocytes, Cardiac, Cell Line (PMID 29702141)
- Antigen-Antibody Complex inhibits the reaction [[Oxygen deficiency co-treated with Glucose deficiency] results in increased negative regulation of P-type sodium:potassium-exchanging transporter activity], in Heart Ventricles, Myocardium (PMID 29702141)
- [Oxygen deficiency co-treated with Glucose deficiency] results in increased negative regulation of P-type sodium:potassium-exchanging transporter activity, in Myocytes, Cardiac, Cell Line (PMID 29702141)
- [Oxygen deficiency co-treated with Glucose deficiency] results in increased negative regulation of P-type sodium:potassium-exchanging transporter activity, in Heart Ventricles, Myocardium (PMID 29702141)
- diosmetin inhibits the reaction [[Oxygen deficiency co-treated with Glucose deficiency] results in increased negative regulation of superoxide dismutase activity], in PC12 Cells (PMID 35191607)
- KEAP1 protein inhibits the reaction [diosmetin inhibits the reaction [[Oxygen deficiency co-treated with Glucose deficiency] results in increased negative regulation of superoxide dismutase activity]], in PC12 Cells (PMID 35191607)
- MIR135A2 mRNA inhibits the reaction [[Oxygen deficiency co-treated with Glucose deficiency] results in increased negative regulation of superoxide dismutase activity], in Cerebral Cortex, Neurons, Cells, Cultured (PMID 29719095)
- NFE2L2 protein promotes the reaction [diosmetin inhibits the reaction [[Oxygen deficiency co-treated with Glucose deficiency] results in increased negative regulation of superoxide dismutase activity]], in PC12 Cells (PMID 35191607)
- [Oxygen deficiency co-treated with Glucose deficiency] results in increased negative regulation of superoxide dismutase activity, in Cerebral Cortex, Neurons, Cells, Cultured (PMID 29719095)
- [Oxygen deficiency co-treated with Glucose deficiency] results in increased negative regulation of superoxide dismutase activity, in Hippocampus, Neurons, Cells, Cultured (PMID 31935362)
- [Oxygen deficiency co-treated with Glucose deficiency] results in increased negative regulation of superoxide dismutase activity, in PC12 Cells (PMID 35191607)
- trigonelline inhibits the reaction [[Oxygen deficiency co-treated with Glucose deficiency] results in increased negative regulation of superoxide dismutase activity], in Hippocampus, Neurons, Cells, Cultured (PMID 31935362)
- GSK3B protein inhibits the reaction [MIR135A2 mRNA inhibits the reaction [[Oxygen deficiency co-treated with Glucose deficiency] results in increased negative regulation of transcription from RNA polymerase II promoter in response to oxidative stress]], in Cerebral Cortex, Neurons, Cells, Cultured (PMID 29719095)
- MIR135A2 mRNA inhibits the reaction [[Oxygen deficiency co-treated with Glucose deficiency] results in increased negative regulation of transcription from RNA polymerase II promoter in response to oxidative stress], in Cerebral Cortex, Neurons, Cells, Cultured (PMID 29719095)
- [Oxygen deficiency co-treated with Glucose deficiency] results in increased negative regulation of transcription from RNA polymerase II promoter in response to oxidative stress, in Cerebral Cortex, Neurons, Cells, Cultured (PMID 29719095)
- [Oxygen deficiency co-treated with Glucose deficiency] inhibits the reaction [Carbachol results in increased negative regulation of vasoconstriction], in Penis (PMID 23758074)
- Quercetin inhibits the reaction [[Oxygen deficiency co-treated with Glucose deficiency] inhibits the reaction [Carbachol results in increased negative regulation of vasoconstriction]], in Penis (PMID 23758074)
- [Dithionite co-treated with Glucose deficiency] results in increased NMDA glutamate receptor activity, in Brain, Neurons, Cells, Cultured (PMID 27238724)
- Genistein inhibits the reaction [[Dithionite co-treated with Glucose deficiency] results in increased NMDA glutamate receptor activity], in Brain, Neurons, Cells, Cultured (PMID 27238724)
- N-(oxo-5,6-dihydrophenanthridin-2-yl)-N,N-dimethylacetamide hydrochloride inhibits the reaction [[Oxygen deficiency co-treated with Glucose deficiency] results in increased oncosis], in Astrocytes, Cells, Cultured (PMID 26072080)
- [Oxygen deficiency co-treated with Glucose deficiency] results in increased oncosis, in Astrocytes, Cells, Cultured (PMID 23637816, 26072080)
- Glucose results in decreased osteoblast differentiation, in Femur, Bone Marrow, Mesenchymal Stem Cells (PMID 32643284)
- morroniside inhibits the reaction [Glucose results in decreased osteoblast differentiation], in Femur, Bone Marrow, Mesenchymal Stem Cells (PMID 32643284)
- S-4-bromobenzylglutathione cyclopentyl diester inhibits the reaction [morroniside inhibits the reaction [Glucose results in decreased osteoblast differentiation]], in Femur, Bone Marrow, Mesenchymal Stem Cells (PMID 32643284)
- Carbenoxolone inhibits the reaction [[Oxygen deficiency co-treated with Glucose deficiency] results in decreased plasma membrane organization], in CA1 Region, Hippocampal, Neurons (PMID 25966616)
- gabazine promotes the reaction [[Oxygen deficiency co-treated with Glucose deficiency] results in decreased plasma membrane organization], in CA1 Region, Hippocampal, Neurons (PMID 25966616)
- Mefloquine inhibits the reaction [[Oxygen deficiency co-treated with Glucose deficiency] results in decreased plasma membrane organization], in CA1 Region, Hippocampal, Neurons (PMID 25966616)
- methyllycaconitine inhibits the reaction [[Oxygen deficiency co-treated with Glucose deficiency] results in decreased plasma membrane organization], in CA1 Region, Hippocampal, Neurons (PMID 25966616)
- [Oxygen deficiency co-treated with Glucose deficiency] results in decreased plasma membrane organization, in CA1 Region, Hippocampal, Neurons (PMID 25966616)
- 2-(4-morpholinyl)-8-phenyl-4H-1-benzopyran-4-one inhibits the reaction [notoginsenoside R1 inhibits the reaction [[Oxygen co-treated with [Oxygen deficiency co-treated with Glucose deficiency]] results in increased positive regulation of apoptotic DNA fragmentation]], in Cerebral Cortex, Neurons, Cells, Cultured (PMID 24720662)
- 3-(2,4-dichloro-5-methoxyphenyl)-2-sulfanyl-4(3H)-quinazolinone inhibits the reaction [Glucose inhibits the reaction [Sevoflurane inhibits the reaction [Oxygen deficiency results in increased positive regulation of apoptotic DNA fragmentation]]], in Myocytes, Cardiac, Cells, Cultured (PMID 27684054)
- Fulvestrant inhibits the reaction [notoginsenoside R1 inhibits the reaction [[Oxygen co-treated with [Oxygen deficiency co-treated with Glucose deficiency]] results in increased positive regulation of apoptotic DNA fragmentation]], in Cerebral Cortex, Neurons, Cells, Cultured (PMID 24720662)
- Glucose inhibits the reaction [Sevoflurane inhibits the reaction [Oxygen deficiency results in increased positive regulation of apoptotic DNA fragmentation]], in Myocytes, Cardiac, Cells, Cultured (PMID 27684054)
- Glucose results in increased positive regulation of apoptotic DNA fragmentation, in Myocytes, Cardiac, Cells, Cultured (PMID 27684054)
- notoginsenoside R1 inhibits the reaction [[Oxygen co-treated with [Oxygen deficiency co-treated with Glucose deficiency]] results in increased positive regulation of apoptotic DNA fragmentation], in Cerebral Cortex, Neurons, Cells, Cultured (PMID 24720662)
- [Oxygen co-treated with [Oxygen deficiency co-treated with Glucose deficiency]] results in increased positive regulation of apoptotic DNA fragmentation, in Cerebral Cortex, Neurons, Cells, Cultured (PMID 24720662)
- Oxygen deficiency promotes the reaction [Glucose results in increased positive regulation of apoptotic DNA fragmentation], in Myocytes, Cardiac, Cells, Cultured (PMID 27684054)
- tin protoporphyrin IX inhibits the reaction [notoginsenoside R1 inhibits the reaction [[Oxygen co-treated with [Oxygen deficiency co-treated with Glucose deficiency]] results in increased positive regulation of apoptotic DNA fragmentation]], in Cerebral Cortex, Neurons, Cells, Cultured (PMID 24720662)
- 1,3-dipropyl-8-cyclopentylxanthine inhibits the reaction [2-chloro-N(6)cyclopentyladenosine inhibits the reaction [[Oxygen deficiency co-treated with Glucose deficiency] results in increased positive regulation of apoptotic process]], in Astrocytes, Cells, Cultured (PMID 17293559)
- 15-Hydroxy-11 alpha,9 alpha-(epoxymethano)prosta-5,13-dienoic Acid inhibits the reaction [notoginsenoside R1 inhibits the reaction [[Oxygen co-treated with [Oxygen deficiency co-treated with Glucose deficiency]] results in increased positive regulation of apoptotic process]], in Myocytes, Cardiac, Cell Line (PMID 25305180)
- 2-(2-amino-3-methoxyphenyl)-4H-1-benzopyran-4-one inhibits the reaction [Antigen-Antibody Complex inhibits the reaction [[Oxygen deficiency co-treated with Glucose deficiency] results in increased positive regulation of apoptotic process]], in Myocytes, Cardiac, Cell Line (PMID 29702141)
- 2-(4-morpholinyl)-8-phenyl-4H-1-benzopyran-4-one inhibits the reaction [2-chloro-N(6)cyclopentyladenosine inhibits the reaction [[Oxygen deficiency co-treated with Glucose deficiency] results in increased positive regulation of apoptotic process]], in Astrocytes, Cells, Cultured (PMID 17293559)
- 2-(4-morpholinyl)-8-phenyl-4H-1-benzopyran-4-one inhibits the reaction [Antigen-Antibody Complex inhibits the reaction [[Oxygen deficiency co-treated with Glucose deficiency] results in increased positive regulation of apoptotic process]], in Myocytes, Cardiac, Cell Line (PMID 29702141)
- 2-(4-morpholinyl)-8-phenyl-4H-1-benzopyran-4-one inhibits the reaction [LY 379268 inhibits the reaction [[Oxygen deficiency co-treated with Glucose deficiency] results in increased positive regulation of apoptotic process]], in Astrocytes, Cells, Cultured (PMID 17293559)
- 2-chloro-N(6)cyclopentyladenosine inhibits the reaction [[Oxygen deficiency co-treated with Glucose deficiency] results in increased positive regulation of apoptotic process], in Astrocytes, Cells, Cultured (PMID 17293559)
- Antigen-Antibody Complex inhibits the reaction [[Oxygen deficiency co-treated with Glucose deficiency] results in increased positive regulation of apoptotic process], in Myocytes, Cardiac, Cell Line (PMID 29702141)
- Antigen-Antibody Complex inhibits the reaction [[Oxygen deficiency co-treated with Glucose deficiency] results in increased positive regulation of apoptotic process], in Heart Ventricles, Myocardium (PMID 29702141)
- diallyl trisulfide inhibits the reaction [[Oxygen deficiency co-treated with Glucose deficiency] results in increased positive regulation of apoptotic process], in Neural Stem Cells, Cell Line, Tumor (PMID 25896937)
- diosmetin inhibits the reaction [[Oxygen deficiency co-treated with Glucose deficiency] results in increased positive regulation of apoptotic process], in PC12 Cells (PMID 35191607)
- formononetin inhibits the reaction [Glucose results in increased positive regulation of apoptotic process], in Schwann Cells (PMID 37944786)
- Glucose affects positive regulation of apoptotic process, in Myoblasts, Cardiac, Cell Line (PMID 24269735)
- Glucose results in increased positive regulation of apoptotic process, in Insulin-Secreting Cells, Cell Line (PMID 24349266)
- Glucose results in increased positive regulation of apoptotic process, in Ganglia, Spinal, Neurons, Cells, Cultured (PMID 23770986)
- Glucose results in increased positive regulation of apoptotic process, in Femur, Bone Marrow, Mesenchymal Stem Cells (PMID 32643284)
- Glucose results in increased positive regulation of apoptotic process, in Pancreas, Islets of Langerhans, Cell Line, Tumor (PMID 37619648)
- Glucose results in increased positive regulation of apoptotic process, in Schwann Cells (PMID 37944786)
- Glucose results in increased positive regulation of apoptotic process, in Heart, Cell Line (PMID 37757635)
- KEAP1 protein inhibits the reaction [diosmetin inhibits the reaction [[Oxygen deficiency co-treated with Glucose deficiency] results in increased positive regulation of apoptotic process]], in PC12 Cells (PMID 35191607)
- linderalactone inhibits the reaction [Glucose results in increased positive regulation of apoptotic process], in Heart, Cell Line (PMID 37757635)
- LY 341495 inhibits the reaction [LY 379268 inhibits the reaction [[Oxygen deficiency co-treated with Glucose deficiency] results in increased positive regulation of apoptotic process]], in Astrocytes, Cells, Cultured (PMID 17293559)
- LY 379268 inhibits the reaction [[Oxygen deficiency co-treated with Glucose deficiency] results in increased positive regulation of apoptotic process], in Astrocytes, Cells, Cultured (PMID 17293559)
- morroniside inhibits the reaction [Glucose results in increased positive regulation of apoptotic process], in Femur, Bone Marrow, Mesenchymal Stem Cells (PMID 32643284)
- NFE2L2 protein promotes the reaction [diosmetin inhibits the reaction [[Oxygen deficiency co-treated with Glucose deficiency] results in increased positive regulation of apoptotic process]], in PC12 Cells (PMID 35191607)
- notoginsenoside R1 inhibits the reaction [[Oxygen co-treated with [Oxygen deficiency co-treated with Glucose deficiency]] results in increased positive regulation of apoptotic process], in Myocytes, Cardiac, Cell Line (PMID 25305180)
- N-(oxo-5,6-dihydrophenanthridin-2-yl)-N,N-dimethylacetamide hydrochloride promotes the reaction [[Oxygen deficiency co-treated with Glucose deficiency] results in increased positive regulation of apoptotic process], in Astrocytes, Cells, Cultured (PMID 26072080)
- [Oxygen co-treated with [Oxygen deficiency co-treated with Glucose deficiency]] results in increased positive regulation of apoptotic process, in Myocytes, Cardiac (PMID 25305180)
- [Oxygen deficiency co-treated with Glucose deficiency] results in increased positive regulation of apoptotic process, in Neural Stem Cells, Cell Line, Tumor (PMID 25896937)
- [Oxygen deficiency co-treated with Glucose deficiency] results in increased positive regulation of apoptotic process, in Myocytes, Cardiac, Cell Line (PMID 29702141)
- [Oxygen deficiency co-treated with Glucose deficiency] results in increased positive regulation of apoptotic process, in Heart Ventricles, Myocardium (PMID 29702141)
- [Oxygen deficiency co-treated with Glucose deficiency] results in increased positive regulation of apoptotic process, in Astrocytes, Cells, Cultured (PMID 17293559, 26072080)
- [Oxygen deficiency co-treated with Glucose deficiency] results in increased positive regulation of apoptotic process, in PC12 Cells (PMID 35191607)
- Pertussis Toxin inhibits the reaction [2-chloro-N(6)cyclopentyladenosine inhibits the reaction [[Oxygen deficiency co-treated with Glucose deficiency] results in increased positive regulation of apoptotic process]], in Astrocytes, Cells, Cultured (PMID 17293559)
- Pertussis Toxin inhibits the reaction [LY 379268 inhibits the reaction [[Oxygen deficiency co-treated with Glucose deficiency] results in increased positive regulation of apoptotic process]], in Astrocytes, Cells, Cultured (PMID 17293559)
